L-Dihydroanticapsin
KEGG compound C20940

Properties:
* Formula: C9H15NO4
* Exact mass: 201.1001
* Mol weight: 201.22

Reactions:
* L-Dihydroanticapsin + NAD+ <=> L-Anticapsin + NADH + H+ (R10917, EC 1.1.1.385)
* 3-[(1R,2S,5R,6S)-5-Hydroxy-7-oxabicyclo[4.1.0]heptan-2-yl]-2-oxopropanoate + L-Phenylalanine <=> L-Dihydroanticapsin + Phenylpyruvate (R11068)

Pathways:
* Biosynthesis of various antibiotics (map00998)
* Metabolic pathways (map01100)
* Biosynthesis of secondary metabolites (map01110)

Modules:
* Bacilysin biosynthesis, prephenate => bacilysin (M00787)

Cross-references:
* PubChem: 254741402
